EC 3.4.15.1: peptidyl-dipeptidase A (BRENDA) (part 7 of 18)
Reaction: release of a C-terminal dipeptide, oligopeptide-/-Xaa-Yaa, when Xaa is not Pro, and Yaa is neither Asp nor Glu. Thus, conversion of angiotensin I to angiotensin II, with increase in vasoconstrictor activity, but no action on angiotensin II
Function in Homo sapiens: physiological function (ACE is responsible for degradation of bradykinin which is the most potent stimulus for tissue plasminogen activator secretion. The reaction product from angiotensin I cleavage, angiotensin II, has an important role on fibrinolytic balance causing release of plasminogen activator inhibitor 1 and consequently inhibits fibrinolysis) [Tiryaki 2010]; malfunction (ACE is involved in risk of GFR decrease, doubling of serum creatinine or progression to ESRD in renal disease) [Kolesnyk 2010]; physiological function (enzyme inhibitors are useful in treatment of hypertension and heart failure, as well as for peritoneal dialysis patients, because inhibit the local tissue renin-angiotensin system, which results in less development of peritoneal fibrosis and a longer life for the peritoneal membrane, overview) [Kolesnyk 2010]; malfunction (use of ACE inhibitor is associated with a significant decrease in long-term mortality and cardiovascular events in the patients with diastolic heart failure) [Wu 2010]; physiological function (ACE identifies embryonic mesodermal precursors responsible for definitive hematopoiesis) [Sinka 2012]; physiological function (ACE activity is higher in the patient group with alopecia areata compared to the control group) [Namazi 2014]; physiological function (ACE2 antagonizes angiotensin II-induced pressor response and NADPH oxidase activation in Wistar-Kyoto rats and spontaneously hypertensive rats) [Lo 2013]; physiological function (ACE2 regulates Ang II activity via attenuation of its effects on blood pressure control and oxidative stress) [Lo 2013]; metabolism (the enzyme is involved in the renin-angiotensin system (RAS), which includes angiotensin I, angiotensin (Ang)II, and peptides angiotensin-(1-9) and angiotensin-(1-7) derived by C-terminal cleavage of their particular antecessors by angiotensin converting enzyme (ACE)1 or ACE2, overview) [Rutkowska-Zapala 2015]; physiological function (the enzyme is involved in the renin-angiotensin system (RAS), which includes angiotensin I, angiotensin (Ang)II, and peptides angiotensin-(1-9) and angiotensin-(1-7) derived by C-terminal cleavage of their particular antecessors by angiotensin converting enzyme (ACE)1 or ACE2, overview. Because of intensive local formation, the actions of nonclassical angiotensins could be especially important in the paracrine regulation of tissue physiology. RAAS may play a role in the regulation of blood pressure not only in a systemic endocrine manner, but also by local actions of various angiotensins (renin-angiotensin system, RAS) on vessel wall homeostasis) [Rutkowska-Zapala 2015]
Function in Homo sapiens: conformational fingerprinting of ACE from different tissues/subcellular compartments, i.e. lung and seminal fluid, using anti-catalytic anti-ACE monoclonal antibodies, overview [Kryukova 2015]; physiological function (angiotensin-converting enzyme (ACE) metabolizes many peptides and plays a key role in blood pressure regulation and vascular remodeling, as well as in reproductive functions) [Kryukova 2015]
Localisation in Homo sapiens: membrane [Patchett 1985, Takada 1981, Nishimura 1977, Lew 2008, Zou 2008]; membrane (anchored to the plasma membrane by the C-terminal transmembrane domain) [Wei 1991]; membrane (membrane-bound) [Lanzillo 1985, Baudin 1991, Kryukova 2015]; membrane (inserted in plasma membrane via the carboxyl terminus) [Corvol 1995]; membrane (a highly hydrophobic sequence located near the carboxy-terminal extremity of the molecule most likely constitutes the anchor to the plasma membrane) [Soubrier 1988]; membrane (integral membrane protein) [Gordon 2003]; cell surface [Nikolaeva 2006]; plasma membrane (testicular ACE is located in the plasma membrane of the post-acrosomal region, the neck and midpiece of normal spermatozoa, but shows a variable distribution on the defective cells) [Nikolaeva 2006]; cell surface (both isoforms are shed from the cell surface via a sheddase-mediated cleavage, testis ACE is shed much more efficiently than somatic ACE) [Woodman 2006]; plasma membrane (the greater part of ACE exists free in the extracellular space, while only few residues are cytosolic or transmembranal, ratio 25:1) [Erdoes 2010]; extracellular [Gordon 2010]; membrane (cell surface) [Gordon 2010]; ACE undergoes domain shedding and changes from membrane to soluble status [Gordon 2010]; soluble [Gordon 2010, Kryukova 2015]; cell surface (membrane-bound on the surface of epithelial cells of epididymis and prostate) [Kryukova 2015]
Source tissue in Homo sapiens: lung [Soffer 1976, Ondetti 1982, Stewart 1981, Ryan 1988, Takeuchi 1989, Ehlers 1986, Lanzillo 1985, Corvol 1995, Nishimura 1977, Lanzillo 1980, Bull 1985, Baudin 1991, Mathey 1989, Bas 2010a, Gordon 2010, Kryukova 2015]; brain [Patchett 1985, Mathey 1989, Zou 2007]; kidney [Ondetti 1982, Wei 1991, Stewart 1981, Deddish 1996, Ryan 1988, Ehlers 1986, Erdös 1985, Lanzillo 1985, Weare 1982, Corvol 1995, Lanzillo 1980, Soubrier 1988, Mathey 1989, Zou 2007, LaMarr 2010, Hoover 2010, Fried 2009, Adarkwah 2010, Gordon 2010, Kryukova 2015]; plasma [Ondetti 1982, Ryan 1988, Lanzillo 1985, Lanzillo 1977a, Bull 1985, Baudin 1991, Gordon 2010]; prostate gland [Ondetti 1982, Kryukova 2015]; semen [Ondetti 1982, Gordon 2010]; serum [Ondetti 1982, Stewart 1981, Harris 1981, Zou 2008, Pentzien 2008, Bas 2010b]; ileal lavage fluid [Deddish 1996]; testis [Deddish 1996, Lanzillo 1985, Corvol 1995, Mathey 1989, Gordon 2003, Natesh 2003, Farias 2006, Sturrock 2004, Corradi 2007, Woodman 2006, Redelinghuys 2006, Watermeyer 2008, Watermeyer 2010, Masuyer 2014]; semen (seminal plasma) [Miska 1988, Lanzillo 1985, Depierre 1978, Miska 1990]; liver [Sakharov 1987a, Udenigwe 2010, Sinka 2012]; heart [Sakharov 1987b, Levy 2010, Hoover 2010, Wu 2010]; placenta [Taira 1985]; endothelium [Corvol 1995, Kim 2009b]; kidney (cortex) [Takada 1981]; lung (3 different enzyme forms: I, II, and III) [Nishimura 1978]; seminal plasma [Hu 2001]; spermatozoon [Nikolaeva 2006]; spermatozoon (testicular ACE is located in the plasma membrane of the post-acrosomal region, the neck and midpiece of normal spermatozoa, but shows a variable distribution on the defective cells) [Nikolaeva 2006]; blood (no significant difference between enzyme activity in peripheral and left spermatic vein blood sample from the varicocele and control group. The somatic ACE has no causative role in pathophysiology of varicocele and varicocels related infertility) [Asci 2006]; HUVEC cell [Ceconi 2007a, Ceconi 2007b, Laggner 2007, Kohlstedt 2009]; blood plasma [Lew 2008, Zou 2008]; HEK-293 cell (stably transfected with full-length ACE2) [Lambert 2008]; Huh-7 cell (endogenously expressing ACE2) [Lambert 2008]; umbilical vein endothelial cell (stably overexpressing human somatic ACE) [Kohlstedt 2006]; epidermis (at 11-13 weeks of gestation ACE-positive cells are observed in the primitive epidermis, as the fetuses develops ACE-positive cells appear in all the epidermal layers, and from 21 weeks of gestation ACE expression is largely restricted to the basal layer of the fetal epidermis, while ACE-positive cells are found only in the adult skin basal layer which harbours epidermal stem cells) [Liu 2009]
Source tissue in Homo sapiens: skin (fetal skin) [Liu 2009]; adipocyte [Kohlstedt 2009]; cerebrospinal fluid [Zou 2008]; endothelial cell [Zou 2008]; epithelial cell [Zou 2008]; neuroepithelial cell [Zou 2008]; blood serum [Bas 2010b]; artery [Kim 2009b]; commercial preparation [Jullien 2010]; testis (germinal isozyme) [Jimsheena 2010]; ascites fluid [Gordon 2010]; bone marrow [Sinka 2012]; hematopoietic stem cell [Sinka 2012]; mesonephron [Sinka 2012]; expressed in all presumptive and developing bloodforming tissues of the human embryo and fetus: para-aortic splanchnopleura, yolk sac, aorta-gonad-mesonephros, liver, and bone marrow [Sinka 2012]; yolk sac [Sinka 2012]; blood [Namazi 2014]; blood vessel [Rutkowska-Zapala 2015]; monocyte (classical, CD14++CD16- cells) [Rutkowska-Zapala 2015]; highest relative level of ACE1 mRNA expression is observed in CD14++CD16- (classical) monocytes. In peripheral blood mononuclear cells (PBMC), monocytes and classical monocytes, ACE1 protein expression is stronger compared to other monocyte subpopulations. ACE1 expression is slightly more diverse than ACE2 (EC 3.4.17.23) levels, imune cell expression analysis [Rutkowska-Zapala 2015]; peripheral blood mononuclear cell (PBMC) [Rutkowska-Zapala 2015]; blood (soluble form) [Kryukova 2015]; endothelial cell (membrane-bound form) [Kryukova 2015]; epididymis [Kryukova 2015]; epithelial cell (membrane-bound form, surface of epithelial cells of epididymis and prostate) [Kryukova 2015]; angiotensin-converting enzyme (ACE) is expressed as a type-1 membrane glycoprotein on the surface of endothelial and epithelial cells. ACE is also presents as a soluble form in biological fluids, among which seminal fluid being the richest in ACE content with 50fold higher content compared to blood [Kryukova 2015]; seminal plasma (soluble form) [Kryukova 2015]
Post-translational modification in Homo sapiens: side-chain modification (glycoprotein) [Soffer 1976, Ondetti 1982, Ryan 1988, Corvol 1995, Takada 1981]; proteolytic modification (the secreted form is derived from the membrane-bound form by a post-translational proteolytic cleavage of the C-terminal region) [Wei 1991]; side-chain modification (enzyme from lung and kidney contains similar amounts of N-acetylglucosamine, mannose, galactose and fucose. The lung enzyme contains significantly more sialic acid) [Stewart 1981]; side-chain modification (somatic enzyme form contains 17 potential glycosylation sites but no Ser/Thr-rich region indicative of O-glycosylation) [Corvol 1995]; side-chain modification (13% neutral sugar) [Takada 1981]; side-chain modification [Lanzillo 1977a]; glycoprotein (N-glycosylation of Asn72 or Asn109 are necessary and sufficient for the production of enzymatically active enzyme but glycosylation of Asn90 alone results in rapid intracellular degradation) [Gordon 2003]; glycoprotein [Watermeyer 2010, Gordon 2010]; sialoglycoprotein (angiotensin-converting enzyme (ACE) is expressed as a type-1 membrane glycoprotein on the surface of endothelial and epithelial cells. Desialylation of ACE is performed by comercial neuraminidase from Vibrio cholerae at pH 6.0, 25°C. While desialylation of seminal fluid ACE does not result in the appearance of any neuraminic acid on the ion-exchange chromatogram, desialylation of lung ACE results in the appearance of 5 neuraminic acid residues per molecule of the enzyme. N-glycosylation sites on the N and C domains of human ACE is analyzed by mass spectrometry, detailed overview. Effect of inactivated human plasma on mAbs binding to two types of ACE differed significantly, with seminal fluid ACE being more sensitive to the presence of plasma. Effect of inactivated seminal fluid on mAbs binding to two types of ACE also showed more prominent effect for seminal fluid ACE, strengthening the suggestion that different conformations of these ACEs can participate in different regulation of the functions of ACEs on endothelial and epithelial cells) [Kryukova 2015]; glycoprotein (modeling of a biantennary fucosylated complex-type glycan structure into cryo-EM maps) [Lubbe 2022]
Variants in Homo sapiens: mutants K361,365 and mutant K961,963, in which one active site has been inactivated by site-directed mutagenesis. Both active centers are catalytically active in the cell membrane-anchored enzyme and convert angiotensin I to angiotensin II [Jaspard 1995]; substrate specificity characterization of two full-length mutant enzymes with either the N or C catalytic site inactivated by substitution of the two zinc-binding His by Lys (referred as N- or C-domains) [Araujo 2000]; K1087A (no activity with angiotensin I, kcat/KM for [Phe9]angiotensin I is 654fold lower than wild-type value, kcat/KM for [Arg10]angiotensin I is 193fold lower than wild-type value, kcat/KM for [Phe9,Arg10]angiotensin I is 462fold lower than wild-type value) [Naqvi 2005]; R1098Q (kcat/KM for angiotensin I is 7fold lower than wild-type value, kcat/KM for [Phe9]angiotensin I is 2.2fold higher than wild-type value, kcat/KM for [Arg10]angiotensin I is 23fold lower than wild-type value, kcat/KM for [Phe9,Arg10]angiotensin I is 1.4fold lower than wild-type value) [Naqvi 2005]; Y1096F (kcat/KM for angiotensin I is 12fold lower than wild-type value, kcat/KM for [Phe9]angiotensin I is 8.9fold lower than wild-type value, kcat/KM for [Arg10]angiotensin I is 8.5fold lower than wild-type value, kcat/KM for [Phe9,Arg10]angiotensin I is 7fold lower than wild-type value) [Naqvi 2005]; Y1096F/K1087A (no activity with angiotensin I, [Phe9]angiotensin I, [Arg10]angiotensin I, and [Phe9,Arg10]angiotensin I) [Naqvi 2005]; regions of the testis ACE sequence are replaced with the corresponding N-domain sequence. The resultant chimeras C1-163Ndom-ACE, C417-579Ndom-ACE, and C583-623Ndom-ACE are processed to the cell surface of transfected Chinese hamster ovary cells, and are cleaved at the identical site as that of tACE. They show acquisition of N-domain-like catalytic properties. Homology modelling of the chimeric proteins reveals structural changes in regions required for tACE-specific catalytic activity. In contrast, C164-416Ndom-ACE and C191-214Ndom-ACE demonstrate defective intracellular processing and are neither enzymatically active nor shed. Therefore, critical elements within region D164V416 and more specifically I191T214 are required for the processing, cell-surface targeting, and enzyme activity of tACE, and cannot be substituted for by the homologous N-domain sequence [Woodman 2006]; D453E (the mutation does not contribute individually to C domain-selective inhibitor binding) [Watermeyer 2008]
Variants in Homo sapiens: E403R (the mutation does not contribute individually to C domain-selective inhibitor binding) [Watermeyer 2008]; F391Y (the F391Y mutation in the S2 pocket causes an 8fold decrease in inhibitor affinity relative to the wild type C domain) [Watermeyer 2008]; S516N (the S516N substitution results in a inhibitor binding affinity comparable to that of the wild type C domain) [Watermeyer 2008]; T282S (the mutation does not contribute individually to C domain-selective inhibitor binding) [Watermeyer 2008]; V379/V380T (the mutation displays small decrease in affinity for inhibitor (5S)-5-[(N-benzoyl)amino]-4-oxo-6-phenylhexanoyl-L-phenylalanine) [Watermeyer 2008]; V379S (the mutation does not contribute individually to C domain-selective inhibitor binding) [Watermeyer 2008]; V380T (the mutation displays small decrease in affinity for inhibitor (5S)-5-[(N-benzoyl)amino]-4-oxo-6-phenylhexanoyl-L-phenylalanine) [Watermeyer 2008]; V518T (the mutation shows the greatest decrease in affinity for inhibitor (5S)-5-[(N-benzoyl)amino]-4-oxo-6-phenylhexanoyl-L-tryptophan) [Watermeyer 2008]; S1270A (nonphosphorylatable signaling-dead ACE mutant) [Kohlstedt 2009]; D377Q (site-directed mutagenesis, altered inhibition kinetics with inhibitor lisW-S compared to the wild-type enzyme) [Watermeyer 2010]; D453E (site-directed mutagenesis, altered inhibition kinetics with inhibitor lisW-S compared to the wild-type enzyme) [Watermeyer 2010]; E162D (site-directed mutagenesis, altered inhibition kinetics with inhibitor lisW-S compared to the wild-type enzyme) [Watermeyer 2010]; E376D (site-directed mutagenesis, altered inhibition kinetics with inhibitor lisW-S compared to the wild-type enzyme) [Watermeyer 2010]; F391Y (site-directed mutagenesis, altered inhibition kinetics with inhibitor lisW-S compared to the wild-type enzyme) [Watermeyer 2010]; construction of a minimally glycosylated tACE mutant, tACE-G13, truncated after Ser625 and lacking 36 O-glycosylated N-terminal residues as well as all but two N-glycosylation sites. Mutation of C-domain-specific active-site residues to their N-domain equivalents [Watermeyer 2010]; T282S (site-directed mutagenesis, altered inhibition kinetics with inhibitor lisW-S compared to the wild-type enzyme) [Watermeyer 2010]; V379S (site-directed mutagenesis, altered inhibition kinetics with inhibitor lisW-S compared to the wild-type enzyme) [Watermeyer 2010]; V380T (site-directed mutagenesis, altered inhibition kinetics with inhibitor lisW-S compared to the wild-type enzyme) [Watermeyer 2010]
Variants in Homo sapiens: V518T (site-directed mutagenesis, altered inhibition kinetics with inhibitor lisW-S compared to the wild-type enzyme) [Watermeyer 2010]; ACE insertion/deletion and bradykinin B2 receptor polymorphisms are not involved in the development of ACEi-induced angio-oedema, ACE insertion/deletion polymorphism identification and analysis, overview [Bas 2010b]; polymorphism of ACE insertion/deletion, e.g. cC181T, and the bradykinin B2 receptor polymorphisms are not involved in the development of ACEi-induced angioedema, overview [Bas 2010b]; angiotensin-converting enzyme gene polymorphisms among Saudi population from Qassim region, genotyping, overview [Algasham 2009]; influence of ACE gene insertion/deletion polymorphisms, rs1799752, D-and I-alleles, on ACE inhibitor effects in treatment of heart failure, comparison to effects of polymorphisms of angiotensionogen gene, i.e. T174M, M235T, G6A, A20C, G152A, and G217A, and of the A1166C polymorphisms of the angiotensin II type I receptor, overview. The genetic variants in the renin-angiotensin system genes are associated with long-term mortality and cardiovascular events in the patients with diastolic heart failure, but can be modified by the use of ACE inhibitors [Wu 2010]; L19E (the mutation alters the binding of monoclonal antibodies to the N domain of ACE and shedding of ACE domains) [Gordon 2010]; Q18H (the mutation alters the binding of monoclonal antibodies to the N domain of ACE and shedding of ACE domains) [Gordon 2010]; Q22A (the mutation alters the binding of monoclonal antibodies to the N domain of ACE and shedding of ACE domains) [Gordon 2010]

References:
[Soffer 1976] Soffer, R.L. Angiotensin-converting enzyme and the regulation of vasoactive peptides (1976), Annu. Rev. Biochem., 45, 73-94.
[Patchett 1985] Patchett, A.A.; Cordes, E.H. The design and properties of N-carboxyalkyldipeptide inhibitors of angiotensin-converting enzyme (1985), Adv. Enzymol. Relat. Areas Mol. Biol., 57, 1-84.
[Ondetti 1982] Ondetti, M.A.; Cushman, D.W. Enzymes of the renin-angiotensin system and their inhibitors (1982), Annu. Rev. Biochem., 51, 283-308.
[Wei 1991] Wei, L.; Alhenc-Gelas, F.; Soubrier, F.; Michaud, A.; Corvol, P.; Clauser, E. Expression and characterization of recombinant human angiotensin I-converting enzyme. Evidence for a C-terminal transmembrane anchor and for a proteolytic processing of the secreted recombinant and plasma enzymes (1991), J. Biol. Chem., 266, 5540-5546.
[Stewart 1981] Stewart, T.A.; Weare, J.A.; Erdös, E.G. Human peptidyl dipeptidase (converting enzyme, kininase II) (1981), Methods Enzymol., 80, 450-460.
[Deddish 1996] Deddish, P.A.; Wang, L.X.; Jackman, H.L.; Michel, B.; Wang, J.; Skidgel, R.A.; Erdös, E.G. Single-domain angiotensin I converting enzyme (kininase II): characterization and properties (1996), J. Pharmacol. Exp. Ther., 279, 1582-1589.
[Ryan 1988] Ryan, J.W. Angiotensin-converting enzyme, dipeptidyl carboxypeptidase I, and its inhibitors (1988), Methods Enzymol., 163, 194-210.
[Takeuchi 1989] Takeuchi, K.; Shimizu, T.; Ohishi, N.; Seyama, Y.; Takaku, F.; Yotsumoto, H. Purification of human lung angiotensin-converting enzyme by high-performance liquid chromatography: properties and N-terminal amino acid sequence (1989), J. Biochem., 106, 442-445.
[Miska 1988] Miska, W.; Croseck, H.; Schill, W.B. Kininase II from human seminal plasma. Isolation and properties (1988), Biol. Chem. Hoppe-Seyler, 369, 493-496.
[Sakharov 1987a] Sakharov, I.Y.; Danilov, S.M.; Sukhova, N.V. Isolation of human liver angiotensin-converting enzyme by chromatofocusing (1987), Anal. Biochem., 166, 14-17.
[Sakharov 1987b] Sakharov, I.Y.; Danilov, S.M.; Dukhanina, E.A. Affinity chromatography and some properties of the angiotensin-converting enzyme from human heart (1987), Biochim. Biophys. Acta, 923, 143-149.
[Ehlers 1986] Ehlers, M.R.W.; Maeder, D.L.; Kirsch, R.E. Rapid affinity chromatographic purification of human lung and kidney angiotensin-converting enzyme with the novel N-carboxyalkyl dipeptide inhibitor N-[1(S)-carboxy-5-aminopentyl]glycylglycine (1986), Biochim. Biophys. Acta, 883, 361-372.
[Erdös 1985] Erdös, E.G.; Skidgel, R.A. Structure and functions of human angiotensin I converting enzyme (kininase II) (1985), Biochem. Soc. Trans., 13, 42-44.
[Lanzillo 1985] Lanzillo, J.J.; Stevens, J.; Dasarathy, Y.; Yotsumoto, H.; Fanburg, B.L. Angiotensin-converting enzyme from human tissues. Physicochemical, catalytic, and immunological properties (1985), J. Biol. Chem., 260, 14938-14944.
[Taira 1985] Taira, H.; Mizutani, S.; Kurauchi, O.; Narita, O.; Tomoda, Y. Rapid purification of human placental angiotensin I converting enzyme by captopril affinity chromatography (1985), J. Chromatogr., 339, 399-403.
[Weare 1982] Weare, J.A.; Gafford, J.T.; Lu, H.S.; Erdös, E.G. Purification of human kidney angiotensin I converting enzyme using reverse-immunoadsorption chromatography (1982), Anal. Biochem., 123, 310-319.
[Corvol 1995] Corvol, P.; Williams, T.A.; Soubrier, F. Peptidyl dipeptidase A: angiotensin I-converting enzyme (1995), Methods Enzymol., 248, 283-305.
[Takada 1981] Takada, Y.; Hiwada, K.; Kokubu, T. Isolation and characterization of angiotensin converting enzyme from human kidney (1981), J. Biochem., 90, 1309-1319.
[Harris 1981] Harris, R.B.; Ohlsson, J.T.; Wilson, I.B. Purification of human serum angiotensin I-converting enzyme by affinity chromatography (1981), Anal. Biochem., 111, 227-234.
[Nishimura 1978] Nishimura, K.; Yoshida, N.; Hiwada, K.; Ueda, E.; Kokubu, T. Properties of three different forms of angiotensin I-converting enzyme from human lung (1978), Biochim. Biophys. Acta, 522, 229-237.
[Lanzillo 1977a] Lanzillo, J.J.; Fanburg, B.L. Angiotensin I converting enzyme from human plasma (1977), Biochemistry, 16, 5491-5495.
[Nishimura 1977] Nishimura, K.; Yoshida, N.; Hiwada, K.; Ueda, E.; Kokubu, T. Purification of angiotensin I-converting enzyme from human lung (1977), Biochim. Biophys. Acta, 483, 398-408.
[Lanzillo 1980] Lanzillo, J.J.; Polsky-Cynkin, R.; Fanburg, B.L. Large-scale purification of angiotensin I-converting enzyme from human plasma utilizing an immunoadsorbent affinity gel (1980), Anal. Biochem., 103, 400-407.
[Depierre 1978] Depierre, D.; Bargetzi, J.P.; Roth, M. Dipeptidyl carboxypeptidase from human seminal plasma (1978), Biochim. Biophys. Acta, 523, 469-476.
[Bull 1985] Bull, H.G.; Thornberry, N.A.; Cordes, E.H. Purification of angiotensin-converting enzyme from rabbit lung and human plasma by affinity chromatography (1985), J. Biol. Chem., 260, 2963-2972.
[Soubrier 1988] Soubrier, F.; Alhenc-Gelas, F.; Hubert, C.; Allegrini, J.; John, M.; Tregear, G.; Corvol., P. Two putative active centers in human angiotensin I-converting enzyme revealed by molecular cloning (1988), Proc. Natl. Acad. Sci. USA, 85, 9386-9390.
[Miska 1990] Miska, W.; Croseck, H.; Schill, W.B. Proteins of the kallikrein-kinin system in human semen. Isolation and properties of kininase II (1990), Andrologia, 22 Suppl 1, 178-184.
[Baudin 1991] Baudin, B.; Tahraoui, A.; Baumann, F.C.; Robic, D.; Drouet, L.; Legrand, Y. Purification and analysis of lung and plasma angiotensin I-converting enzyme by high-performance liquid chromatography (1991), Protein Expr. Purif., 2, 412-419.
[Jaspard 1995] Jaspard, E.; Alhenc-Gelas, F. Catalytic properties of the two active sites of angiotensin I-converting enzyme on the cell surface (1995), Biochem. Biophys. Res. Commun., 211, 528-534.
[Mathey 1989] Mathey, A.; Reuter, G. Microbial synthesis of metabolites with antihypertensive activity: aspects of fermentation derived inhibitors of angiotensin-converting enzyme (ACE) (1989), J. Basic Microbiol., 29, 623-639.
[Gordon 2003] Gordon, K.; Redelinghuys, P.; Schwager, S.L.; Ehlers, M.R.; Papageorgiou, A.C.; Natesh, R.; Acharya, K.R.; Sturrock, E.D. Deglycosylation, processing and crystallization of human testis angiotensin-converting enzyme (2003), Biochem. J., 371, 437-442.
[Araujo 2000] Araujo, M.C.; Melo, R.L.; Cesari, M.H.; Juliano, M.A.; Juliano, L.; Carmona, A.K. Peptidase specificity characterization of C- and N-terminal catalytic sites of angiotensin I-converting enzyme (2000), Biochemistry, 39, 8519-8525.
[Hu 2001] Hu, J.; Igarashi, A.; Kamata, M.; Nakagawa, H. Angiotensin-converting enzyme degrades Alzheimer amyloid beta-peptide (Abeta); retards Abeta aggregation, deposition, fibril formation; and inhibits cytotoxicity (2001), J. Biol. Chem., 276, 47863-47868.
[Natesh 2003] Natesh, R.; Schwager, S.L.; Sturrock, E.D.; Acharya, K.R. Crystal structure of the human angiotensin-converting enzyme-lisinopril complex (2003), Nature, 421, 551-554.
[Nikolaeva 2006] Nikolaeva, M.A.; Balyasnikova, I.V.; Alexinskaya, M.A.; Metzger, R.; Franke, F.E.; Albrecht, R.F.2nd.; Kulakov, V.I.; Sukhikh, G.T.; Danilov, S.M. Testicular isoform of angiotensin I-converting enzyme (ACE, CD143) on the surface of human spermatozoa: revelation and quantification using monoclonal antibodies (2006), Am. J. Reprod. Immunol., 55, 54-68.
[Asci 2006] Asci, R.; Sarikaya, S.; Buyukalpelli, R.; Yilmaz, A.; Bedir, A. Somatic angiotensin converting enzyme in varicocele (2006), Arch. Androl., 52, 329-334.
[Farias 2006] Farias, S.L.; Sabatini, R.A.; Sampaio, T.C.; Hirata, I.Y.; Cezari, M.H.; Juliano, M.A.; Sturrock, E.D.; Carmona, A.K.; Juliano, L. Angiotensin I-converting enzyme inhibitor peptides derived from the endostatin-containing NC1 fragment of human collagen XVIII (2006), Biol. Chem., 387, 611-616.
[Sturrock 2004] Sturrock, E.D.; Natesh, R.; van Rooyen, J.M.; Acharya, K.R. Structure of angiotensin I-converting enzyme (2004), Cell. Mol. Life Sci., 61, 2677-2686.
[Naqvi 2005] Naqvi, N.; Liu, K.; Graham, R.M.; Husain, A. Molecular basis of exopeptidase activity in the C-terminal domain of human angiotensin I-converting enzyme: insights into the origins of its exopeptidase activity (2005), J. Biol. Chem., 280, 6669-6675.
[Corradi 2007] Corradi, H.R.; Chitapi, I.; Sewell, B.T.; Georgiadis, D.; Dive, V.; Sturrock, E.D.; Acharya, K.R. The structure of testis angiotensin-converting enzyme in complex with the C domain-specific inhibitor RXPA380 (2007), Biochemistry, 46, 5473-5478.
[Woodman 2006] Woodman, Z.L.; Schwager, S.L.; Redelinghuys, P.; Chubb, A.J.; van der Merwe, E.L.; Ehlers, M.R.; Sturrock, E.D. Homologous substitution of ACE C-domain regions with N-domain sequences: effect on processing, shedding, and catalytic properties (2006), Biol. Chem., 387, 1043-1051.
[Redelinghuys 2006] Redelinghuys, P.; Nchinda, A.T.; Chibale, K.; Sturrock, E.D. Novel ketomethylene inhibitors of angiotensin I-converting enzyme (ACE): inhibition and molecular modelling (2006), Biol. Chem., 387, 461-466.
[Ceconi 2007a] Ceconi, C.; Francolini, G.; Bastianon, D.; Gitti, G.L.; Comini, L.; Ferrari, R. Differences in the effect of angiotensin-converting enzyme inhibitors on the rate of endothelial cell apoptosis: in vitro and in vivo studies (2007), Cardiovasc. Drugs Ther., 21, 423-429.
[Ceconi 2007b] Ceconi, C.; Francolini, G.; Olivares, A.; Comini, L.; Bachetti, T.; Ferrari, R. Angiotensin-converting enzyme (ACE) inhibitors have different selectivity for bradykinin binding sites of human somatic ACE (2007), Eur. J. Pharmacol., 577, 1-6.
[Lew 2008] Lew, R.A.; Warner, F.J.; Hanchapola, I.; Yarski, M.A.; Manohar, J.; Burrell, L.M.; Smith, A.I. Angiotensin-converting enzyme 2 catalytic activity in human plasma is masked by an endogenous inhibitor (2008), Exp. Physiol., 93, 685-693.
[Lambert 2008] Lambert, D.W.; Clarke, N.E.; Hooper, N.M.; Turner, A.J. Calmodulin interacts with angiotensin-converting enzyme-2 (ACE2) and inhibits shedding of its ectodomain (2008), FEBS Lett., 582, 385-390.
[Laggner 2007] Laggner, H.; Hermann, M.; Esterbauer, H.; Muellner, M.K.; Exner, M.; Gmeiner, B.M.; Kapiotis, S. The novel gaseous vasorelaxant hydrogen sulfide inhibits angiotensin-converting enzyme activity of endothelial cells (2007), J. Hypertens., 25, 2100-2104.
[Zou 2007] Zou, K.; Yamaguchi, H.; Akatsu, H.; Sakamoto, T.; Ko, M.; Mizoguchi, K.; Gong, J.S.; Yu, W.; Yamamoto, T.; Kosaka, K.; Yanagisawa, K.; Michikawa, M. Angiotensin-converting enzyme converts amyloid beta-protein 1-42 (Abeta(1-42)) to Abeta(1-40), and its inhibition enhances brain Abeta deposition (2007), J. Neurosci., 27, 8628-8635.
[Kohlstedt 2006] Kohlstedt, K.; Gershome, C.; Friedrich, M.; Mueller-Esterl, W.; Alhenc-Gelas, F.; Busse, R.; Fleming, I. Angiotensin-converting enzyme (ACE) dimerization is the initial step in the ACE inhibitor-induced ACE signaling cascade in endothelial cells (2006), Mol. Pharmacol., 69, 1725-1732.
[Watermeyer 2008] Watermeyer, J.M.; Kroeger, W.L.; O'Neill, H.G.; Sewell, B.T.; Sturrock, E.D. Probing the basis of domain-dependent inhibition using novel ketone inhibitors of angiotensin-converting enzyme (2008), Biochemistry, 47, 5942-5950.
[Liu 2009] Liu, H.W.; Cheng, B.; Li, J.F.; Wu, H.J.; Li, K.Y.; Sun, T.Z.; Fu, X.B. Characterization of angiotensin-converting enzyme expression during epidermis morphogenesis in humans: a potential marker for epidermal stem cells (2009), Br. J. Dermatol., 160, 250-258.
[Kohlstedt 2009] Kohlstedt, K.; Gershome, C.; Trouvain, C.; Hofmann, W.K.; Fichtlscherer, S.; Fleming, I. Angiotensin-converting enzyme (ACE) inhibitors modulate cellular retinol-binding protein 1 and adiponectin expression in adipocytes via the ACE-dependent signaling cascade (2009), Mol. Pharmacol., 75, 685-692.
[Zou 2008] Zou, K.; Michikawa, M. Angiotensin-converting enzyme as a potential target for treatment of Alzheimer's disease: inhibition or activation? (2008), Rev. Neurosci., 19, 203-212.
[Pentzien 2008] Pentzien, A.K.; Meisel, H. Transepithelial transport and stability in blood serum of angiotensin-I-converting enzyme inhibitory dipeptides (2008), Z. Naturforsch. C, 63, 451-459.
[Levy 2010] Levy, P.D.; Nandyal, D.; Welch, R.D.; Sun, J.L.; Pieper, K.; Ghali, J.K.; Fonarow, G.C.; Gheorgiade, M.; OConnor, C.M. Does aspirin use adversely influence intermediate-term postdischarge outcomes for hospitalized patients who are treated with angiotensin-converting enzyme inhibitors or angiotensin receptor blockers? Organized Program to Facilitate Life-Saving Treatment in Hospitalized Patients with Heart Failure (OPTIMIZE-HF) (2010), Am. Heart J., 159, 222-230.e2.
[LaMarr 2010] LaMarr, B.; Valdez, C.; Driscoll, K.; Ryan, M. Influence of pharmacist intervention on prescribing of angiotensin-converting-enzyme inhibitors, angiotensin II-receptor blockers, and aspirin for diabetic patients (2010), Am. J. Health Syst. Pharm., 67, 290-294.
[Bas 2010a] Bas, M.; Greve, J.; Stelter, K.; Bier, H.; Stark, T.; Hoffmann, T.K.; Kojda, G. Therapeutic efficacy of icatibant in angioedema induced by angiotensin-converting enzyme inhibitors: a case series (2010), Ann. Emerg. Med., 56, 278-282.
[Watermeyer 2010] Watermeyer, J.M.; Kroeger, W.L.; ONeill, H.G.; Sewell, B.T.; Sturrock, E.D. Characterization of domain-selective inhibitor binding in angiotensin-converting enzyme using a novel derivative of lisinopril (2010), Biochem. J., 428, 67-74.
[Bas 2010b] Bas, M.; Hoffmann, T.K.; Tiemann, B.; Dao, V.T.; Bantis, C.; Balz, V.; Schultz-Coulon, H.J.; Stark, T.; Schuler, P.; Greve, J.; Ivens, K.; Bier, H.; Kojda, G. Potential genetic risk factors in angiotensin-converting enzyme-inhibitor-induced angio-oedema (2010), Br. J. Clin. Pharmacol., 69, 179-186.
[Hoover 2010] Hoover, T.; Lippmann, M.; Grouzmann, E.; Marceau, F.; Herscu, P. Angiotensin converting enzyme inhibitor induced angio-oedema: a review of the pathophysiology and risk factors (2010), Clin. Exp. Allergy, 40, 50-61.
[Fried 2009] Fried, L.F.; Duckworth, W.; Zhang, J.H.; OConnor, T.; Brophy, M.; Emanuele, N.; Huang, G.D.; McCullough, P.A.; Palevsky, P.M.; Seliger, S.; Warren, S.R.; Peduzzi, P.; Peduzzi, P. Design of combination angiotensin receptor blocker and angiotensin-converting enzyme inhibitor for treatment of diabetic nephropathy (VA NEPHRON-D) (2009), Clin. J. Am. Soc. Nephrol., 4, 361-368.
[Algasham 2009] Algasham, A.; Ismail, H.; Dewaidar, M.; Settin, A.A. Methylenetetrahydrofolate reductase and angiotensin-converting enzyme gene polymorphisms among Saudi population from Qassim region (2009), Genet. Test. Mol. Biomarkers, 13, 817-820.
[Erdoes 2010] Erdoes, E.G.; Tan, F.; Skidgel, R.A. Angiotensin I-converting enzyme inhibitors are allosteric enhancers of kinin B1 and B2 receptor function (2010), Hypertension, 55, 214-220.
[Adarkwah 2010] Adarkwah, C.C.; Gandjour, A. Cost-effectiveness of angiotensin-converting enzyme inhibitors and angiotensin II receptor blockers in newly diagnosed type 2 diabetes in Germany (2010), Int. J. Technol. Assess. Health Care, 26, 62-70.
[Udenigwe 2010] Udenigwe, C.C.; Aluko, R.E. Antioxidant and angiotensin converting enzyme-inhibitory properties of a flaxseed protein-derived high Fischer ratio peptide mixture (2010), J. Agric. Food Chem., 58, 4762-4768.
[Kim 2009b] Kim, K.H.; Jeong, M.H.; Cho, S.H.; Moon, J.Y.; Hong, Y.J.; Park, H.W.; Kim, J.H.; Ahn, Y.; Cho, J.G.; Park, J.C.; Kang, J.C. Clinical effects of calcium channel blocker and Angiotensin converting enzyme inhibitor on endothelial function and arterial stiffness in patients with angina pectoris (2009), J. Korean Med. Sci., 24, 223-231.
[Jullien 2010] Jullien, N.; Makritis, A.; Georgiadis, D.; Beau, F.; Yiotakis, A.; Dive, V. Phosphinic tripeptides as dual angiotensin-converting enzyme C-domain and endothelin-converting enzyme-1 inhibitors (2010), J. Med. Chem., 53, 208-220.
[Tiryaki 2010] Tiryaki, O.; Usalan, C.; Buyukhatipoglu, H. Effect of combined angiotensin-converting enzyme and aldosterone inhibition on plasma plasminogen activator inhibitor type 1 levels in chronic hypertensive patients (2010), Nephrology, 15, 211-215.
[Kolesnyk 2010] Kolesnyk, I.; Struijk, D.G.; Dekker, F.W.; Krediet, R.T. Effects of angiotensin-converting enzyme inhibitors and angiotensin II receptor blockers in patients with chronic kidney disease (2010), Neth. J. Med., 68, 15-23.
[Jimsheena 2010] Jimsheena, V.K.; Gowda, L.R. Arachin derived peptides as selective angiotensin I-converting enzyme (ACE) inhibitors: structure-activity relationship (2010), Peptides, 31, 1165-1176.
[Wu 2010] Wu, C.K.; Luo, J.L.; Tsai, C.T.; Huang, Y.T.; Cheng, C.L.; Lee, J.K.; Lin, L.Y.; Lin, J.W.; Hwang, J.J.; Chiang, F.T. Demonstrating the pharmacogenetic effects of angiotensin-converting enzyme inhibitors on long-term prognosis of diastolic heart failure (2010), Pharmacogenomics J., 10, 46-53.
[Gordon 2010] Gordon, K.; Balyasnikova, I.V.; Nesterovitch, A.B.; Schwartz, D.E.; Sturrock, E.D.; Danilov, S.M. Fine epitope mapping of monoclonal antibodies 9B9 and 3G8 to the N domain of angiotensin-converting enzyme (CD143) defines a region involved in regulating angiotensin-converting enzyme dimerization and shedding (2010), Tissue Antigens, 75, 136-150.
[Sinka 2012] Sinka, L.; Biasch, K.; Khazaal, I.; Peault, B.; Tavian, M. Angiotensin-converting enzyme (CD143) specifies emerging lympho-hematopoietic progenitors in the human embryo (2012), Blood, 119, 3712-3723.
[Namazi 2014] Namazi, M.; Ashraf, A.; Handjani, F.; Eftekhar, E.; Kalafi, A. Angiotensin converting enzyme activity in alopecia areata (2014), Enzyme Res., 2014, 694148.
[Lo 2013] Lo, J.; Patel, V.B.; Wang, Z.; Levasseur, J.; Kaufman, S.; Penninger, J.M.; Oudit, G.Y. Angiotensin-converting enzyme 2 antagonizes angiotensin II-induced pressor response and NADPH oxidase activation in Wistar-Kyoto rats and spontaneously hypertensive rats (2013), Exp. Physiol., 98, 109-122.
[Masuyer 2014] Masuyer, G.; Akif, M.; Czarny, B.; Beau, F.; Schwager, S.L.; Sturrock, E.D.; Isaac, R.E.; Dive, V.; Acharya, K.R. Crystal structures of highly specific phosphinic tripeptide enantiomers in complex with the angiotensin-I converting enzyme (2014), FEBS J., 281, 943-956.
[Rutkowska-Zapala 2015] Rutkowska-Zapala, M.; Suski, M.; Szatanek, R.; Lenart, M.; Weglarczyk, K.; Olszanecki, R.; Grodzicki, T.; Strach, M.; Gasowski, J.; Siedlar, M. Human monocyte subsets exhibit divergent angiotensin I-converting activity (2015), Clin. Exp. Immunol., 181, 126-132 .
[Kryukova 2015] Kryukova, O.V.; Tikhomirova, V.E.; Golukhova, E.Z.; Evdokimov, V.V.; Kalantarov, G.F.; Trakht, I.N.; Schwartz, D.E.; Dull, R.O.; Gusakov, A.V.; Uporov, I.V.; Kost, O.A.; Danilov, S.M. Tissue specificity of human angiotensin I-converting enzyme (2015), PLoS ONE, 10, e0143455 .
[Lubbe 2022] Lubbe, L.; Sewell, B.T.; Woodward, J.D.; Sturrock, E.D. Cryo-EM reveals mechanisms of angiotensin I-converting enzyme allostery and dimerization (2022), EMBO J., 41, e110550 .